Organism: Saccharomyces cerevisiae
Source: iPTMnet
Note: the organism is that of the substrates

Substrates (phosphorylation sites) (2):
- AAG1 (TORC1-signaling effector AAG1): Y527 (PhosphoGRID); PMID 21177495
- RPS6B (40S ribosomal protein eS6 RPS6B): S232 (PhosphoGRID); S233 (PhosphoGRID); PMID 11875433, 15665377, 19684113, 19779198, 19795423, 19823750, 21177495, 3299046

Enzyme: YPK3
